MNXR143253: Molybdopterin synthase

Reaction: cyclic pyranopterin phosphate + 2 MoaD Protein with thiocarboxylate + Cu(2+) = molybdopterin + 2 MoaD Protein with carboxylate
Not balanced or not checked.

The same reaction in each source database:
- BiGG MPTS (Molybdopterin synthase): 5 H+ + 2 MoaD Protein with carboxylate + Molybdopterin = Cyclic pyranopterin monophosphate + Copper + 2 MoaD Protein with thiocarboxylate
